oleanolate 3-O-beta-D-glucoside (cpd31548) in ModelSEED biochemistry

formula C36H57O8, charge -1, mass 617.841; SMILES CC1(C)CC[C@]2(C(=O)[O-])CC[C@]3(C)C(=CC[C@@H]4[C@@]5(C)CC[C@H](O[C@@H]6O[C@H](CO)[C@@H](O)[C@H](O)[C@H]6O)C(C)(C)[C@@H]5CC[C@]43C)[C@@H]2C1; InChIKey ZNFRITHWVZXJRK-YHFBEQRYSA-M

MetaCyc CPD-21330; ChEBI 142488

Formed in:
- UDP-glucose + Caryophyllin <=> UDP + H+ + oleanolate 3-O-beta-D-glucoside (rxn48005, EC 2.4.1.dx)
Consumed in:
- oleanolate 3-O-beta-D-glucoside => Ginsenoside Ro (rxn46714)